Relations between molecules in a Homo sapiens pathway from Biofactoid.
These relations were computed from reaction records, so a cited paper may support only one of the underlying steps.

- YES1 changes the state of YAP1 [PMID 14765127, 18280240, 18701449, 20190765, 20562096, 21983960 and 15 more].
- YES1 controls phosphorylation of WWTR1 [PMID 35041461]; YAP1 [PMID 18280240, 18701449, 20190765, 20562096, 21983960, 23852372 and 14 more].

Genes (3): WWTR1, YAP1, YES1

Pathway: Signaling by the tyrosine kinase Yes promotes liver cancer development.